delta-Tocotrienol (cpd09855) in ModelSEED biochemistry

formula C27H40O2, charge 0, mass 396.0; SMILES CC(C)=CCC/C(C)=C/CC/C(C)=C/CC[C@]1(C)CCc2cc(O)cc(C)c2O1; InChIKey ODADKLYLWWCHNB-LDYBVBFYSA-N

Synonyms: (2R)-2,8-dimethyl-2-[(3E,7E)-4,8,12-trimethyltrideca-3,7,11-trien-1-yl]-3,4-dihydro-2H-1-benzopyran-6-ol; (2R)-2,8-dimethyl-2-[(3E,7E)-4,8,12-trimethyltrideca-3,7,11-trien-1-yl]-3,4-dihydro-2H-chromen-6-ol

KEGG C14156; MetaCyc CPD-15839; ChEBI 33276

Formed in:
- 2-methyl-6-geranylgeranyl-1,4-benzoquinol => delta-Tocotrienol (rxn40371, EC 5.5.1.24)
Consumed in:
- S-Adenosyl-L-methionine + delta-Tocotrienol <=> S-Adenosyl-homocysteine + H+ + beta-Tocotrienol (rxn40277, EC 2.1.1.95)